PHLPP2
Organism: Homo sapiens
Identifier: Q6ZVD8
Protein name: PH domain leucine-rich repeat-containing protein phosphatase 2

Regulation collected from pathway and interaction resources:
GSK3B (Glycogen synthase kinase-3 beta) acts on PHLPP2 [ACSN; PMID 10671551, 11274345, 12040186, 12615961, 16039586, 16371461, 16611981, 17052453, 17444818, 18455992, 19575820, 19797085, 20080742, 20537194]
NR1I2 (Nuclear receptor subfamily 1 group I member 2) induces transcription of PHLPP2 [HTRI, HTRIdb, DoRothEA confidence D; PMID 19129222]
hsa-miR-181a-5p targets the mRNA of PHLPP2 [miRTarBase; PMID 27915346, 28224609]
hsa-miR-205-5p targets the mRNA of PHLPP2 [miRTarBase, ncRDeathDB; PMID 23856247, 25977341]
hsa-miR-141-3p targets the mRNA of PHLPP2 [miRTarBase; PMID 24945731]
hsa-miR-17-3p;hsa-miR-17* targets the mRNA of PHLPP2 [ncRDeathDB; PMID 22116552]
hsa-miR-17-5p targets the mRNA of PHLPP2 [ncRDeathDB; PMID 22116552]
hsa-miR-18a* targets the mRNA of PHLPP2 [ncRDeathDB; PMID 22116552]
hsa-miR-18a-5p targets the mRNA of PHLPP2 [ncRDeathDB; PMID 22116552]
hsa-miR-19a targets the mRNA of PHLPP2 [ncRDeathDB; PMID 22116552]
hsa-miR-19a-5p targets the mRNA of PHLPP2 [ncRDeathDB; PMID 22116552]
hsa-miR-19b-1-5p targets the mRNA of PHLPP2 [ncRDeathDB; PMID 22116552]
hsa-miR-19b-3p targets the mRNA of PHLPP2 [ncRDeathDB; PMID 22116552]
hsa-miR-205-3p targets the mRNA of PHLPP2 [ncRDeathDB; PMID 23856247]
hsa-miR-20;hsa-miR-20a targets the mRNA of PHLPP2 [miRTarBase, ncRDeathDB; PMID 22116552]
hsa-miR-20a-3p targets the mRNA of PHLPP2 [ncRDeathDB; PMID 22116552]
hsa-miR-27a targets the mRNA of PHLPP2 [miRTarBase; PMID 28327189]
hsa-miR-32-5p targets the mRNA of PHLPP2 [miRTarBase; PMID 26276160]
hsa-miR-372-3p targets the mRNA of PHLPP2 [miRTarBase, ncRDeathDB; PMID 25160587]
hsa-miR-372-5p targets the mRNA of PHLPP2 [ncRDeathDB; PMID 25160587]
hsa-miR-92a-1-5p targets the mRNA of PHLPP2 [ncRDeathDB; PMID 22116552]
hsa-miR-92a-3p targets the mRNA of PHLPP2 [ncRDeathDB; PMID 22116552]
hsa-miR-93 targets the mRNA of PHLPP2 [miRTarBase; PMID 25823655]
Binding partners, no direction known: NHERF1 [HINT, IntAct; PMID 19615732, 21804599, 27880917]

Intercellular roles and location: intracellular